Reaction: Holo[acp] + malonyl-CoA = Malonyl acyl carrier protein + CoA
Not balanced or not checked.
Compounds:
- Holo[acp] (MNXM1093092; biggM:hacp)
- malonyl-CoA (MNXM1106093; chebi:57384), C24H33N7O19P3S, charge -5, SMILES CC(C)(COP(=O)([O-])OP(=O)([O-])OC[C@H]1O[C@@H](N2C=NC3=C2N=CN=C3N)[C@H](O)[C@@H]1OP(=O)([O-])[O-])[C@@H](O)C(=O)NCCC(=O)NCCSC(=O)CC(=O)[O-]
- Malonyl acyl carrier protein (MNXM1093341; biggM:malacp)
- CoA (MNXM727276; chebi:57287), C21H32N7O16P3S, charge -4, SMILES CC(C)(COP(=O)([O-])OP(=O)([O-])OC[C@H]1O[C@@H](N2C=NC3=C2N=CN=C3N)[C@H](O)[C@@H]1OP(=O)([O-])[O-])[C@@H](O)C(=O)NCCC(=O)NCCS

The same reaction in each source database:
- BiGG: Coenzyme A + Malonyl acyl carrier protein = Malonyl CoA C24H33N7O19P3S + Holo[acp]

Names: MCOATA 2

Source identifiers: BiGG MCOATA_2
MetaNetX MNXR159574
